Ortholog: sulfoacetyl-CoA ligase subunit SqwL
KEGG ortholog K28649
Symbol: sqwL
EC: 6.2.1.-

## Reactions catalysed
* Sulfoacetyl-CoA + ADP + Orthophosphate <=> Sulfoacetate + ATP + CoA (R13566)

## Pathways
* Sulfoquinovose metabolism (map00566)
